Retinol-binding protein 5 (gene RBP5, UniProt P82708, BMDBP01964)

Organism: Bos taurus
Type: enzyme
General function: Involved in retinal binding
Specific function: Intracellular transport of retinol.

Associated metabolites:
Vitamin A; Retinal